Candidate Homo sapiens genes, from OCR of the figure and alias matching: BMP2, SMAD1, SMAD5, IHH, SMO, STK36, SUFU

Caption: Ihh signaling plays a critical role in periosteal bone biology and shows complex interaction with other molecules. Ihh is one of the three mammalian homologues of Hh protein (violet pathway). Ptc, a twelve-pass membrane protein, binds the Ihh ligand. In the absence of the ligand, Ptc interacts with and inhibits Smo, a seven-pass membrane G-protein coupled receptor (GPCR). When Ptc binds Ihh, its inhibitory effect on Smo is released, activating Smo. Then, Smo promotes the disbandment of the Gli-composite complex from microtubules, allowing full-length Gli to enter the nucleus and act as a transcriptional activator. During bone development and fracture repair, it is presumed that there is a synergy between Hh and BMP signaling (blue pathway). Together they enhance osteogenesis. However, in terms of chondrogenetic effect, the conclusion has not yet been determined. Ihh signaling also has several key functional interactions with PTHrP (green pathway). In fracture healing, PTHrP binds its receptor (PTHR1), a GPCR, and mediates periosteal osteoblastic and osteoclastic activity. During the growth of long bones, Ihh induces PTHrP expression. In turn, PTHrP delays the production of Ihh. Ihh/PTHrP, acting together, initiate a negative feedback loop that sustains chondrogenesis and generates a cartilage tumor. Hh: Hedgehog; Ihh: Indian hedgehog; Ptc: Patched; Smo: Smoothened; SUFU: suppressor of Fused; PTHrP: parathyroid hormone (PTH)-related peptide; PTHR1: type I PTH receptor; P: phosphorylation
Paper: Periosteum Containing Implicit Stem Cells: A Progressive Source of Inspiration for Bone Tissue Regeneration. Xinyuan Zhang, et al. Int J Mol Sci. 2024 Feb;25(4). PMC10889827, F3
Pathway figure: Ihh signaling plays a critical role in periosteal bone biology and shows complex interaction with other molecules
